Possible Homo sapiens genes, matched automatically to the figure's text: TLR3, TLR9, MYD88, TLR8, TLR7, IRAK1, IRF7, IRF5, TBK1, TRAF6, TRAF3, IRF3, MAVS, CGAS, TLR4

Caption: Activation of type I interferon response by viral nucleic acids and pattern recognition signaling pathways. Pattern recognition receptors located in the endosome (e.g., TLR3/7/8/9), the cell membrane (e.g., TLR4), or the cytoplasm (e.g., cGAS, RIG-I, MDA-5) detect viral nucleic acids to trigger a signaling pathway that results in type I interferon production from pDCs, macrophages, epithelial cells, and fibroblasts. cGAS, cGAMP synthase; ds, double-stranded; IFN, interferon; IKK, inhibitor of kappa B kinase; IRAK, interleukin 1 receptor-associated kinase; IRF, interferon regulatory factor; MAVS, mitochondrial antiviral-signaling protein; MDA-5, melanoma differentiation-associated protein 5; MyD88, myeloid-differentiation primary response protein 88; NF, nuclear factor; pDC, plasmacytoid dendritic cell; PRR, pattern recognition receptor; RIG-1, retinoic acid inducible gene-I; ss, single-stranded; STING, stimulator of interferon genes; TLR, Toll-like receptor; TBK1, TRAF family associated NF-κB activator (TANK)-binding kinase-1; TRAF, tumor necrosis factor receptor-associated factor; TRIF, TIR domain-containing adaptor inducing interferon-β.
Paper: The Pathogenesis, Molecular Mechanisms, and Therapeutic Potential of the Interferon Pathway in Systemic Lupus Erythematosus and Other Autoimmune Diseases. Madhu Ramaswamy, et al. Int J Mol Sci. 2021 Oct;22(20):11286. PMC8540355, F1
Pathway figure: Pathogenesis, Molecular Mechanisms, and Therapeutic Potential of the Interferon Pathway in Systemic Lupus Erythematosus and Other Autoimmune Diseases
